Pathway figure: Differential regulation of NFAT and SRF by the B cell receptor via a PLCG–Ca2+-dependent pathway
Paper: Differential regulation of NFAT and SRF by the B cell receptor via a PLCγ–Ca2+-dependent pathway. Shengli Hao, et al. EMBO J. 2003 Aug 15;22(16):4166-4177. PMC175791, F10
Candidate Homo sapiens genes, from OCR of the figure and alias matching: BCR, LYN, SYK, BTK, CDC42, RHD, SRF

Caption: Fig. 10. BCR signaling leading to SRF activation. Model of BCR signals leading to SRF based on the data presented (see text).
